MNXR185206: phosphohistidine phosphatase

Reaction: H(+) + Protein-Histidines + phosphate = N(tele)-phospho-L-histidine residue + H2O
Mass and charge balanced.
Compounds:
- H(+) (MNXM1; mnx:PROTON), H, charge 1, SMILES [H+]
- Protein-Histidines (MNXM680853; seedM:cpd27934), C6H8N3O*2, charge 1, SMILES [*][NH2+][C@@H](CC1=CNC=N1)C([*])=O
- phosphate (MNXM9; chebi:43474), HO4P, charge -2, SMILES [H]OP(=O)([O-])[O-]
- N(tele)-phospho-L-histidine residue (MNXM726994; chebi:83585), C6H8N3O4P*2, charge 0, SMILES [*]N[C@@H](CC1=CN(P(=O)(O)O)C=N1)C([*])=O
- H2O (WATER; mnx:WATER), H2O, charge 0, SMILES [H]O[H]
EC numbers: 3.9.1.3 (phosphohistidine phosphatase)

The same reaction in each source database:
- ModelSEED rxn43516: H2O + Protein-phospho-L-histidines = Phosphate + Protein-Histidines
